MNXR174165: galactosyldiacylglycerol alpha-2,3-sialyltransferase

Reaction: CMP + a 1,2-diacyl-3-[3-(N-acetyl-alpha-D-neuraminyl)-beta-D-galactosyl]-sn-glycerol + H(+) = CMP-N-acetyl-beta-neuraminate + D-Galactosyl-12-diacyl-glycerols
Mass and charge balanced.
Compounds:
- CMP (MNXM1103302; chebi:60377), C9H12N3O8P, charge -2, SMILES NC1=NC(=O)N([C@@H]2O[C@H](COP(=O)([O-])[O-])[C@@H](O)[C@H]2O)C=C1
- a 1,2-diacyl-3-[3-(N-acetyl-alpha-D-neuraminyl)-beta-D-galactosyl]-sn-glycerol (MNXM13986; metacycM:12-DIACYL-3-3-ETCETERA-GLYCEROL), C22H32NO18*2, charge -1, SMILES [*]C(=O)OC[C@H](CO[C@@H]1O[C@H](CO)[C@H](O)[C@H](O[C@]2(C(=O)[O-])C[C@H](O)[C@@H](NC(C)=O)[C@H]([C@H](O)[C@H](O)CO)O2)[C@H]1O)OC([*])=O
- H(+) (MNXM1; mnx:PROTON), H, charge 1, SMILES [H+]
- CMP-N-acetyl-beta-neuraminate (MNXM1103953; chebi:57812), C20H29N4O16P, charge -2, SMILES CC(=O)N[C@H]1[C@H]([C@H](O)[C@H](O)CO)O[C@](OP(=O)([O-])OC[C@H]2O[C@@H](N3C=CC(N)=NC3=O)[C@H](O)[C@@H]2O)(C(=O)[O-])C[C@@H]1O
- D-Galactosyl-12-diacyl-glycerols (MNXM507473; seedM:cpd26819), C11H16O10*2, charge 0, SMILES [*]C(=O)OC[C@H](CO[C@@H]1O[C@H](CO)[C@H](O)[C@H](O)[C@H]1O)OC([*])=O
EC numbers: 2.4.99.5 (Transferred entry: 2.4.3.5)

The same reaction in each source database:
- ModelSEED rxn17634 (galactosyldiacylglycerol alpha-2,3-sialyltransferase; 2.4.99.5-RXN.c; CMP-N-acetylneuraminate:1,2-diacyl-3-beta-D-galactosyl-sn-glycerol N-acetylneuraminyltransferase): CMP-N-acetylneuraminate + D-Galactosyl-12-diacyl-glycerols = CMP + H+ + 12-DIACYL-3-3-ETCETERA-GLYCEROL
